5-((2,6-dichlorobenzyl)sulfonyl)-3-((3,5-dimethyl-4-((2-(pyrrolidin-1-ylmethyl)pyrrolidin-1-yl)carbonyl)-1H-pyrrol-2-yl)methylene)-1,3-dihydro-2H-indol-2-one
organism not stated, Comparative Toxicogenomics Database, MeSH C480541

5-((2,6-dichlorobenzyl)sulfonyl)-3-((3,5-dimethyl-4-((2-(pyrrolidin-1-ylmethyl)pyrrolidin-1-yl)carbonyl)-1H-pyrrol-2-yl)methylene)-1,3-dihydro-2H-indol-2-one binds to protein:
- MET (PMID 21812414)
